Organism: Homo sapiens

Complexes listed under this subunit:
[this subunit] x2 [PDB; PDB:8z8z, PDB:8u54, PDB:8u5q, PDB:8u56, PDB:8wr3, PDB:9jbj, PDB:9j40, PDB:9jbg]

Subunit: GPR155